EC 1.14.19.66: berbamunine synthase (BRENDA)
Synonyms: (S)-N-methylcoclaurine oxidase (C-O phenol-coupling), (S)-N-methylcoclaurine oxidase [C-O phenol-coupling], benzyltetrahydroisoquinoline oxidase, CYP80, CYPLXXX, Cytochrome P450 80, EC 1.1.3.34, EC 1.14.21.3, oxidase, benzyltetrahydroisoquinoline
KEGG pathways: Biosynthesis of secondary metabolites; Isoquinoline alkaloid biosynthesis
MetaCyc pathways: bisbenzylisoquinoline alkaloid biosynthesis

Stadler, R.; Zenk, M.H. The purification and characterization of a unique cytochrome P-450 enzyme from Berberis stolonifera plant cell cultures (1993), J. Biol. Chem., 268, 823-831.
Organisms: Berberis stolonifera
Protein: CYP80A1 (P47195)
Reaction and mechanism: (S)-N-methylcoclaurine + (R)-N-methylcoclaurine + [reduced NADPH-hemoprotein reductase] + O2 = berbamunine + [oxidized NADPH-hemoprotein reductase] + 2 H2O (regioselective and stereoselective formation of a C-O phenol couple in bisbenzylisoquinoline alkaloid biosynthesis without concomitant incorporation of activated oxygen into the product)
Natural substrates and products: 2 (S)-N-methylcoclaurine + 2 (R)-N-methylcoclaurine + [reduced NADPH-hemoprotein reductase] + O2 -> berbamunine + guattegaumerine + [oxidized NADPH-hemoprotein reductase] + H2O (enzyme mediates highly regiospecific and stereospecific oxidative phenol coupling to afford natural bisbenzylisoquinoline alkaloids)
Substrates and products: (S)-N-methylcoclaurine + (R)-N-methylcoclaurine + (S)-coclaurine + [reduced NADPH-hemoprotein reductase] + O2 -> (R,S)-berbamunine + (R,R)-guattegaumerine + (R,S)-2'-norberbamunine + [oxidized NADPH-hemoprotein reductase] + H2O; 2 (S)-N-methylcoclaurine + 2 (R)-N-methylcoclaurine + [reduced NADPH-hemoprotein reductase] + O2 -> berbamunine + guattegaumerine + [oxidized NADPH-hemoprotein reductase] + H2O (product: incubation with equimolar amounts of both (R)-N-methylcoclaurine and (S)-N-methylcoclaurine leads to the formation of berbamunine and guattegaumerine); incubation with (S)-N-methylcoclaurine and (R)-coclaurine does not lead to a dimeric product, as well as incubations with (S)-N-methylcoclaurine alone or with either (S)-coclaurine or (R)-coclaurine together or individually
Cofactors: cytochrome P450 (enzyme contains 18.2 nmol of cytochrome P450 per mg of enzyme)
Source tissue: cell suspension culture
Subunits: x * 46000, SDS-PAGE
Molecular weight: 46000 Da (x * 46000, SDS-PAGE)
pH optimum: 8-8.5
Temperature optimum: 35-38 °C
Temperature range: 22-46 °C (50% of maximal activity at 22°C and 46°C)

Kraus, P.F.X.; Kutchan, T.M. Molecular cloning and heterologous expression of a cDNA encoding berbamunine synthase, a C-O phenol-coupling cytochrome P450 from the higher plant Berberis stolonifera (1995), Proc. Natl. Acad. Sci. USA, 92, 2071-2075.
Organisms: Berberis stolonifera
Protein: CYP80A1 (P47195)
Substrates and products: 2 (S)-N-methylcoclaurine + 2 (R)-N-methylcoclaurine + [reduced NADPH-hemoprotein reductase] + O2 -> berbamunine + guattegaumerine + [oxidized NADPH-hemoprotein reductase] + H2O (product: two molecules of (R)-N-methylcoclaurine for the (R,R) dimer guattegaumerine or one molecule each of (R)-N-methylcoclaurine and (S)-N-methylcoclaurine form the (R,S) dimer berbamunine. The ratio of the two bisbenzylisoquinolines formed can be altered by the reductase source or by varying the enantiomer composition of the substrates)
KM: normal Michaelis-Menten kinetics are not observed for the formation of guattegaumerine or berbamunine
Source tissue: cell suspension culture
Subunits: x * 46000, SDS-PAGE; x * 55474, calculation from nucleotide sequence
Molecular weight: 46000 Da (x * 46000, SDS-PAGE); 55474 Da (x * 55474, calculation from nucleotide sequence)
pH optimum: 7.5 (formation of berbamunine or guattegaumerine)
Temperature optimum: 35 °C (formation of berbamunine); 38 °C (formation of guattegaumerine)
Temperature range: 7-49 °C (50% of maximal activity at 7°C and 49°C, formation of berbamunine); 18-46 °C (50% of maximal activity at 18°C and 46°C, formation of guattegaumerine)
Cloning: expression in functional form in insect cell culture using a baculovirus-based expression system; expression in Sf9 cells
Purification: heterologously expressed enzyme from Sf9 cell culture

Kutchan, T.M. Heterologous expression of alkaloid biosynthetic genes - a review (1996), Gene, 179, 73-81.
Organisms: Berberis stolonifera
Protein: CYP80A1 (P47195)
Substrates and products: (S)-N-methylcoclaurine + (R)-N-methylcoclaurine + (S)-coclaurine + [reduced NADPH-hemoprotein reductase] + O2 -> (R,S)-berbamunine + (R,R)-guattegaumerine + (R,S)-2'-norberbamunine + [oxidized NADPH-hemoprotein reductase] + H2O